Tumor metabolism provides precursors for biomacromolecule synthesis
Impact of acetylation on tumor metabolism. Di Zhao, et al. Mol Cell Oncol. 2014 Jul-Sep;1(3):e963452. PMC4905055, F2

Tumor metabolism provides precursors for biomacromolecule synthesis. Metabolism in tumor cells is reprogrammed compared to that in normal cells. Upregulation of glycolysis and altered TCA flow produces intermediates that provide precursors for macromolecule biosynthesis, such as nucleotides (pathway in red), fatty acids (green), and amino acids (blue). These alterations in tumor cells support rapid cancer cell growth.

Candidate Homo sapiens genes, from OCR of the figure and alias matching: G6PD, GAPDH, SPHK1, PGAM2, LDHA, ACE, PDHA1, SOD2, ACLY, IDH2, SDHA, EHHADH
